Relations of Homo sapiens PPP1R7 in HumanCyc, through Pathway Commons
The pairs below are inferred automatically from reactions and complexes. Any citations are for those, not for the pair itself.

PPP1R7 catalyses a step that precedes the step catalysed by GALNT1 [PMID 7592619, 8690719]; GALNT10; GALNT11; GALNT12; GALNT13; GALNT14; GALNT15; GALNT16; GALNT17; GALNT18; GALNT2; GALNT3; GALNT4; GALNT5; GALNT6; GALNT7; GALNT8; GALNT9; GALNTL6; OGT [PMID 2137449]; SELENOO [PMID 30270044].